conserved hypothetical protein (PA3767); also called yfhC

Organism: Pseudomonas aeruginosa PAO1
Location: Cytoplasmic
General function: tRNA wobble adenosine to inosine editing
Specific function: zinc ion binding, hydrolase activity, catalytic activity, tRNA-specific adenosine deaminase activity

Gene Ontology:
Function: zinc ion binding; hydrolase activity; catalytic activity; tRNA-specific adenosine deaminase activity
Process: tRNA wobble adenosine to inosine editing